MNXR103961: RE3557

Reaction: prostaglandin A1 + 2 H(+) + glutathione = S-(PGA1)-glutathione
Mass and charge balanced.
Compounds:
- prostaglandin A1 (MNXM1108266; chebi:57398), C20H31O4, charge -1, SMILES CCCCC[C@H](O)/C=C/[C@H]1C=CC(=O)[C@@H]1CCCCCCC(=O)[O-]
- H(+) (MNXM1; mnx:PROTON), H, charge 1, SMILES [H+]
- glutathione (MNXM490899; chebi:57925), C10H16N3O6S, charge -1, SMILES [NH3+][C@@H](CCC(=O)N[C@@H](CS)C(=O)NCC(=O)[O-])C(=O)[O-]
- S-(PGA1)-glutathione (MNXM729768; chebi:8937), C30H49N3O10S, charge 0, SMILES CCCCC[C@H](O)/C=C/[C@H]1C(SC[C@H](NC(=O)CC[C@H](N)C(=O)O)C(=O)NCC(=O)O)CC(=O)C1CCCCCCC(=O)O

The same reaction in each source database:
- BiGG RE3557C (RE3557): S-(PGA1)-glutathione = Reduced glutathione + Prostaglandin A1(1-)
- BiGG RE3557M (RE3557): S-(PGA1)-glutathione = Reduced glutathione + Prostaglandin A1(1-)
- BiGG RE3557R (RE3557): S-(PGA1)-glutathione = Reduced glutathione + Prostaglandin A1(1-)
- VMH RE3557C: Reduced glutathione + prostaglandin A1(1-) => S-(PGA1)-glutathione
- VMH RE3557M: Reduced glutathione + prostaglandin A1(1-) => S-(PGA1)-glutathione
- VMH RE3557R: Reduced glutathione + prostaglandin A1(1-) => S-(PGA1)-glutathione
